Neutrophil Survival Signaling During Francisella tularensis Infection
Neutrophil Survival Signaling During Francisella tularensis Infection. Lauren C. Kinkead, et al. Front Cell Infect Microbiol. 2022;12:889290. PMC9299441, F8

Model of F. tularnesis anti-apoptosis signaling in neutrophils. Signaling via TLR2 heterodimers and phagocytic receptors engage mutliple survival signaling pathways. MEK and ERK promote survival in some systems but not during F. tularensis infection. p38 MAPK and PI3Kα are required for extended neutrophil survival in our system and both may act via NF-κB, leading to expression of prosurvival factors, including XIAP. p38 MAPK may also be upstream of MK2 and GSK3β, and our recent data demonstrate that glycolysis and glycogen play key roles in neutrophil survival during F. tularensis infection and glycolysis pathway enzymes, including PFKFB3 are induced. At the same time, both PI3K and p38 are linked to inhibition of the proapoptosis factors BAD and BAX that disrupt mitochondrial integrity to initate the intrinsic appoptosis pathway. Having excluded a role for AKT, we speculate that other effectors of PI3K, such as PDK-1 and PKCζ may be involved, but this remains to be determined. Blue symbols, prosurvival enzymes with roles in other systems. Green symbols, molecular and pathways required for PMN survival during LVS infection. Red, proapoptosis factors. Grey, signaling intermediates not yet tested in our system.

Candidate Homo sapiens genes, from OCR of the figure and alias matching: XIAP, PFKFB3, TLR2, GSK3B, BAX, PDK1, BAD
